EC 3.2.2.24: ADP-ribosyl-[dinitrogen reductase] hydrolase

Reaction catalysed:
- N(omega)-alpha-(ADP-D-ribosyl)-L-arginyl-[dinitrogen reductase] + H2O = L-arginyl-[dinitrogen reductase] + ADP-D-ribose
Other names: ADP-ribosyl glycohydrolase; dinitrogenase reductase activating glycohydrolase
Comments:
- The enzyme restores the activity of EC 1.18.6.1 by catalyzing the removal of ADP-ribose from an arginine residue of the dinitrogenase reductase component of nitrogenase.
- This activity occurs only when the nitrogenase product, ammonium, is not available.
- The combined activity of this enzyme and EC 2.4.2.37 controls the level of activity of nitrogenase.
Class: Hydrolases (EC 3.-.-.-) > Glycosylases (EC 3.2.-.-) > Hydrolyzing N-glycosyl compounds (EC 3.2.2.-)
Rhea reactions: N(omega)-alpha-(ADP-D-ribosyl)-L-arginyl-[dinitrogen reductase] + H2O = L-arginyl-[dinitrogen reductase] + ADP-D-ribose (RHEA:14493)
Cofactors recorded on its proteins: Mn(2+) (1)

Swiss-Prot proteins (1 in 1 organisms):
- Rhodospirillum rubrum: draG (P14300)
